AMP biosynthesis via de novo pathway in Clostridium beijerinckii (strain ATCC 51743 / NCIMB 8052) (Clostridium acetobutylicum)

Class: Purine metabolism

Sub-pathway: AMP from IMP
Step 1 of 2: Adenylosuccinate synthetase, gene purA (Cbei_5074), UniProt A6M3K0, EC 6.3.4.4
  IMP + L-aspartate + GTP = N(6)-(1,2-dicarboxyethyl)-AMP + GDP + phosphate + 2 H(+) [RHEA:15753]
  Cofactors: Mg(2+)
  Location: Cytoplasm
  Evidence for the pathway: by sequence model
